Source: MetaCyc pathway diagram

Processes:
1. met <=> methanethiol + H+ + (2Z)-2-aminobut-2-enoate
   catalysed by: methionine γ-lyase; MdeA (needs or is activated by PLP) (inhibited by penicillamine, hydroxylamine, L-cycloserine, N-ethylmaleimide)
2. (2Z)-2-aminobut-2-enoate => 2-iminobutanoate
3. 2-iminobutanoate + H2O + H+ => ammonium + 2-oxobutanoate
   catalysed by: RidA

This is the pathway L-methionine degradation II

Identifier: PWY-701
